Organism: Homo sapiens
Location: Cell membrane; Multi-pass membrane protein
General function: Involved in G-protein coupled receptor protein signaling pathway
Specific function: The H4 subclass of histamine receptors could mediate the histamine signals in peripheral tissues. Displays a significant level of constitutive activity (spontaneous activity in the absence of agonist)
Domains: 7tm_1 (PF00001)

Associated metabolites:
Cyclic AMP; Chlorpheniramine; Histamine

Gene Ontology:
Component: cell part; membrane part; intrinsic to membrane; integral to membrane
Process: g-protein coupled receptor protein signaling pathway; cell surface receptor linked signaling pathway; signaling pathway; signaling

References:
PMID 15489334, PMID 11118334, PMID 10973974, PMID 11179434, PMID 11181941, PMID 11179436, PMID 12503632

Protein: Histamine H4 receptor (gene HRH4, UniProt Q9H3N8, HMDBP08132, locus 18q11.2); also called AXOR35, G-protein coupled receptor 105, GPRv53, H4R, HH4R, Pfi-013, SP9144